ABH and Lewis epitopes biosynthesis from type 2 precursor disaccharide

Organisms with evidence: Homo sapiens, Helicobacter pylori 26695, Helicobacter bizzozeronii CIII-1
Source: MetaCyc
The source copy stores no step order; order and directions below are inferred from shared metabolites.

Identifier: PWY-7831
Pathway class: Protein Glycosylation
Expected taxonomic range: Metazoa

Reactions in order:
1. UDP-α-D-galactose + an N-acetyl-β-D-glucosaminyl-R => a type 2 histo-blood group antigen precursor disaccharide + H+ + UDP (EC 2.4.1.38; 2.4.1.38-RXN)
   enzyme: β-N-acetylglucosaminylglycopeptide β-1,4-galactosyltransferase [Homo sapiens], encoded by B4GALT2 (O60909), B4GALT3 (O60512), B4GALT1 (P15291); located in membrane, Golgi apparatus
   enzyme: β-N-acetylglucosaminylglycopeptide β-1,4-galactosyltransferase [Helicobacter pylori], encoded by HpgalT (O25500)
2. GDP-β-L-fucose + a type 2 histo-blood group antigen precursor disaccharide => an H type 2 histo-blood group antigen + GDP + H+ (EC 2.4.1.344; RXN-18235)
   enzyme: type 2 H blood group antigen 2-α-L-fucosyltransferase [Homo sapiens], encoded by FUT1 (P19526); located in plasma membrane (sensu Animalia), Golgi apparatus
3. UDP-α-D-galactose + an H type 2 histo-blood group antigen => a B type 2 histo-blood group antigen + UDP + H+ (EC 2.4.1.37; RXN-18245)
   enzyme: type 2 H-antigen N-acetyl-α-D-galactosaminyltransferase, gene not recorded (protein histo-blood group ABO system B transferase)
   enzyme: type 2 H-antigen N-acetyl-alpha-D-galactosaminyltransferase [Homo sapiens], encoded by ABO-B; located in Golgi membrane, Golgi apparatus, extracellular space
4. GDP-β-L-fucose + a B type 2 histo-blood group antigen => a B (Lewis y) histo-blood group epitope + H+ + GDP (EC 2.4.1.152; RXN-18251)
   enzyme: B type 2 antigen 3-L-fucosyltransferase [Homo sapiens], encoded by FUT3 (P21217); located in membrane, Golgi apparatus
5. UDP-N-acetyl-α-D-galactosamine + an H type 2 histo-blood group antigen => an A type 2 histo-blood group antigen + UDP + H+ (EC 2.4.1.40; RXN-18243)
   enzyme: type 2 H-antigen N-acetyl-α-D-galactosaminyltransferase [Homo sapiens], encoded by ABO-A (P16442); located in Golgi membrane, Golgi apparatus, extracellular space
   follows step 2
6. GDP-β-L-fucose + an A type 2 histo-blood group antigen => an A (Lewis y) histo-blood group epitope + H+ + GDP (EC 2.4.1.152; RXN-18250)
   enzyme: A type 2 antigen 3-L-fucosyltransferase [Homo sapiens], encoded by FUT3 (P21217); located in membrane, Golgi apparatus
7. CMP-N-acetyl-β-neuraminate + a type 2 histo-blood group antigen precursor disaccharide => an N-acetyl-α-neuraminyl-(2→3)-β-D-galactosyl-(1→4)-N-acetyl-β-D-glucosaminyl-R + CMP + H+ (EC 2.4.3.6; 2.4.99.6-RXN)
   enzyme: type 2 precursor disaccharide alpha-2,3-sialyltransferase [Homo sapiens], encoded by ST3GAL3 (Q11203), ST3GAL4 (Q11206); located in membrane, Golgi apparatus
   enzyme: type 2 precursor disaccharide alpha-2,3-sialyltransferase [Helicobacter bizzozeronii CIII-1], encoded by ST2 (F8KR68)
   follows step 1
8. GDP-β-L-fucose + an N-acetyl-α-neuraminyl-(2→3)-β-D-galactosyl-(1→4)-N-acetyl-β-D-glucosaminyl-R => a sialyl-Lewis x epitope + H+ + GDP (EC 2.4.1.152; RXN-18254)
   enzyme: α(2,3)sialyl-N-acetyllactosamine α-3-fucosyltransferase [Homo sapiens], encoded by FUT7 (Q11130); located in membrane, Golgi apparatus
   enzyme: α(2,3)sialyl-N-acetyllactosamine α-(1,3)-fucosyltransferase [Homo sapiens], encoded by FUT5 (Q11128); located in membrane, Golgi apparatus
   enzyme: α(2,3)sialyl-N-acetyllactosamine α-3-fucosyltransferase [Homo sapiens], encoded by FUT6 (P51993); located in membrane, extracellular space, Golgi apparatus
9. 3'-phosphoadenylyl-sulfate + a sialyl-Lewis x epitope => adenosine 3',5'-bisphosphate + a 6-sulfo-sialyl Lewis x epitope + H+ (EC 2.8.2.-; RXN-18262)
   enzyme: sialyl Lewis x epitope 6-sulfotransferase [Homo sapiens], encoded by CHST2 (Q9Y4C5)
   enzyme: sialyl-Lewis x epitope 6-sulfotransferase [Homo sapiens], encoded by CHST1 (O43916); located in membrane
10. GDP-β-L-fucose + an H type 2 histo-blood group antigen => a Lewis y epitope + H+ + GDP (EC 2.4.1.152; RXN-18249)
   enzyme: type 2 H blood group 3-α-L-fucosyltransferase [Homo sapiens], encoded by FUT9 (Q9Y231); located in membrane
   enzyme: H type 2 antigen 3-L-fucosyltransferase [Homo sapiens], encoded by FUT3 (P21217); located in membrane, Golgi apparatus
   follows step 2
11. GDP-β-L-fucose + a type 2 histo-blood group antigen precursor disaccharide => a Lewis x epitope + H+ + GDP (EC 2.4.1.152; GALACTOSIDE-3-FUCOSYLTRANSFERASE-RXN)
   enzyme: type 2 precursor disaccharide 3-L-fucosyltransferase [Homo sapiens], encoded by FUT3 (P21217); located in membrane, Golgi apparatus
   enzyme: type 2 precursor disaccharide α-(1,3)-fucosyltransferase [Homo sapiens], encoded by FUT4 (P22083); located in membrane, Golgi apparatus
   enzyme: 4-galactosyl-N-acetylglucosaminide 3-α-L-fucosyltransferase [Homo sapiens], encoded by FUT9 (Q9Y231); located in membrane
   enzyme: type 2 precursor 3-L-fucosyltransferase [Homo sapiens], encoded by FUT6 (P51993); located in membrane, extracellular space, Golgi apparatus
   enzyme: α-(1,3)-fucosyltransferase [Helicobacter pylori], encoded by futA (O25366)
   follows step 1

Genes (19): B4GALT2, HpgalT, B4GALT3, B4GALT1, FUT1, ABO-B, FUT3, ABO-A, ST3GAL3, ST3GAL4, ST2, FUT7, FUT5, FUT6, CHST2, CHST1, FUT9, FUT4, futA
